Relations of Homo sapiens UAP1 in Comparative Toxicogenomics Database, through Pathway Commons
Gene-to-gene relations here were derived automatically, often by joining two papers through a shared chemical. They need not mean that one gene acts on the other.

UAP1 has its expression controlled by TGFB1 [PMID 30165855].
UAP1 has its state changed by OGA.
UAP1 is affected by 17beta-estradiol [PMID 30165855]; 17beta-hydroxy-17-methylestra-4,9,11-trien-3-one [PMID 17152098]; 17beta-hydroxy-5alpha-androstan-3-one [PMID 29581250]; 2,2',4,4'-Tetrabromodiphenyl ether [PMID 31675489]; 2,3,7,8-tetrachlorodibenzodioxine [PMID 21570461, 22574217, 34747641]; 2,4-dibromophenyl 2,4,6-tribromophenyl ether [PMID 31675489]; 3,3',5,5'-tetrabromobisphenol A [PMID 31675489]; Arsenic [PMID 25304211, 32525701]; Arsenic Trioxide [PMID 25419056]; Bisphenol B [PMID 34186270]; CGP 52608 [PMID 28238834]; Delta(9)-tetrahydrocannabinol [PMID 29691375, 30283037]; Lactic Acid [PMID 30851411]; Licochalcone B [PMID 33647349]; N(alpha)-methyl-L-tryptophan [PMID 31054353]; Resveratrol [PMID 18586690]; acrolein [PMID 32699268]; all-trans-retinoic acid [PMID 33167477]; alpha-pinene [PMID 32699268]; aristolochic acid A [PMID 33212167]; benzene [PMID 19162166]; benzo[a]pyrene [PMID 27901495]; benzo[a]pyrene diol epoxide I [PMID 20382639]; bexarotene [PMID 17178900]; bicalutamide [PMID 15790403].
UAP1 is affected by bisphenol A [PMID 29275510, 31675489]; cadmium atom [PMID 35301059]; chloropicrin [PMID 26352163, 28476498]; cisplatin [PMID 19561079, 27392435]; copper(II) sulfate [PMID 19549813]; cyclosporin A [PMID 20106945, 25562108, 27989131]; dicrotophos [PMID 28302478]; diuron [PMID 25152437, 35967413]; doxorubicin [PMID 29803840]; enzyme inhibitor [PMID 23301498]; formaldehyde [PMID 23649840]; genistein [PMID 15378649]; isoflavones [PMID 17374662]; ivermectin [PMID 32959892]; nickel atom [PMID 24768652, 25583101]; ozone [PMID 32699268]; paracetamol [PMID 29067470, 33387578]; phenobarbital [PMID 19159669]; sodium arsenite [PMID 12679051]; sunitinib [PMID 31533062]; temozolomide [PMID 31758290]; tetrahydropalmatine [PMID 20109541]; urethane [PMID 28818685]; volatile organic compound [PMID 32699268].
UAP1 is in a complex with RORA.